Pathway: spermidine biosynthesis
Organism: Thermoplasma acidophilum (strain ATCC 25905 / DSM 1728 / JCM 9062 / NBRC 15155 / AMRC-C165)

Class: Amine and polyamine biosynthesis

Sub-pathway: spermidine from putrescine
Step 1 of 1: Polyamine aminopropyltransferase, gene speE (Ta0355), UniProt Q9HL75, EC 2.5.1.16
  S-adenosyl 3-(methylsulfanyl)propylamine + putrescine = S-methyl-5'-thioadenosine + spermidine + H(+) [RHEA:12721]
  Location: Cytoplasm
  Function: Catalyzes the irreversible transfer of a propylamine group from the amino donor S-adenosylmethioninamine (decarboxy-AdoMet) to putrescine (1,4-diaminobutane) to yield spermidine.
  Evidence for the pathway: by sequence model
